Reaction: 20-hydroxycholesterol (MNXM1364606) + NADP(+) (MNXM5) + H2O (WATER) = H(+) (MNXM1) + cholesterol (MNXM726122) + O2 (MNXM735438) + NADPH (MNXM738702)
Mass and charge balanced.

The same reaction in each source database:
- BiGG: H2O H2O + Nicotinamide adenine dinucleotide phosphate + 20alpha-hydroxy cholesterol = H+ + Nicotinamide adenine dinucleotide phosphate - reduced + O2 O2 + Chsterol c
- ModelSEED: NADPH + O2 + H+ + Cholesterol = H2O + NADP + 20alpha-Hydroxycholesterol
- VMH: O2 + h + Nicotinamide adenine dinucleotide phosphate - reduced + cholesterol => Water + Nicotinamide adenine dinucleotide phosphate + 20-hydroxycholesterol

Names: Cholesterol 25-Hydroxylase; Cholesterol monooxygenase; Cholesterol:oxygen oxidoreductase (side-chain-cleaving); cholesterol monooxygenase (side-chain-cleaving)
EC numbers: 1.14.15.6 (cholesterol monooxygenase (side-chain-cleaving))
Source identifiers: BiGG HMR_1781, BiGG P450SCC1m, ModelSEED rxn01061, VMH HMR_1781, VMH P450SCC1m
MetaNetX MNXR102300
